Pathway figure: Tumor-Associated Macrophages in Hepatocellular Carcinoma Pathogenesis, Prognosis and Therapy
Paper: Tumor-Associated Macrophages in Hepatocellular Carcinoma Pathogenesis, Prognosis and Therapy. Konstantinos Arvanitakis, et al. Cancers (Basel). 2022 Jan;14(1):226. PMC8749970, F2
Automatic matches of the figure's words to Homo sapiens gene names (unchecked): CCL2, CTNNB1, CXCL10, IL6, IL10, CCL18, CCL20

Caption: Polarization of tumor-associated macrophages. Macrophage colony-stimulating factor (M-CSF) and C–C motif chemokine ligand 2 (CCL2) drive the generation of monocytes in cancer. In response to IL-12 and SPON/α4β1 signaling, monocytes differentiate into macrophages with antitumor properties, which are classified as M1-like. On the other hand, Wnt/β-catenin signaling, the TGF-β/CTGF pathway, necrotic debris from tumor cells and immunoglobulins released by B cells facilitate the polarization of macrophages towards a M2-like phenotype with tumor promoting properties. M2-like macrophages drive tumor growth directly, through the release of IL-1β, IL-6, IL-10, CCL18 and CCL20, and indirectly, via the suppression of cytotoxic cell populations, including CD8+ T cells and NK cells.
